Ligand: AZGP1
Organism: Homo sapiens
Protein name: Zinc-alpha-2-glycoprotein

Receptors in cell-cell communication lists:
1. ITGAV (Integrin alpha-V): listed by CellTalkDB, ConnectomeDB2025, LIANA consensus, LRdb, NicheNet v2, OmniPath ligrecextra, Ramilowski 2015, connectomeDB2020, iTALK; secreted ligand; inferred from the human pair; literature supported; PMID 9813179
2. ITGB3 (Integrin beta-3): listed by ConnectomeDB2025; inferred from the human pair; PMID 9813179